EC 3.4.24.24: gelatinase A (BRENDA) (part 2 of 7)
Reaction: Cleavage of gelatin type I and collagen types IV, V, VII, X. Cleaves the collagen-like sequence Pro-Gln-Gly-/-Ile-Ala-Gly-Gln

Natural substrates and products:
- Akt signaling is involved in the activation of MMP-2, and this Akt-induced activation of MMP-2 is responsible for reorganization of the actin cytoskeleton into a cortical pattern with parallel rounding of chondrogenic competent cells, MMP-2 regulation, not related to Erk signaling, overview; Gallus gallus [Jin 2007]
- TSP-1 acts in LRP-mediated clearance of MMP-2, TIMP-2 complexing leads to MMP-2 accumulation in the cells; Homo sapiens [Robinet 2008]
- activation of MMP-2 may contribute to dentin matrix degradation, which occurs during caries progression and follows rresin bonding. Inhibition of MMP-2 proteolytic activity may slow caries progression and increase the durability of resin-dentin bond, overview; Homo sapiens [Mazzoni 2007]
- activation of progelatinase B is mediated by gelatinase A species that may be localized in the surface of tumor cells and enhance matrix degradation during cancer metastasis; Homo sapiens [Fridman 1995]
- chitooligosaccharides may play an important role in the prevention and treatment of several MMP-2 mediated health problems such as metastasis and wrinkle formation, overview; Homo sapiens [Kim 2006]
- collagen binding domain is absolutely required for enzyme-dependent cleavage of full-length collagen alpha-chain, but not for short protein fragments such as those generated by hydrolysis of gelatin; Homo sapiens [Xu 2004]
- collagen binding domains of matrix metalloproteinases MMP-2 and MMP-9 bind the same or closely positioned sites on type I collagen; Homo sapiens [Xu 2005]
- constitutively expressed in human rheumatoid synovial cells; Homo sapiens [Okada 1990]
- facilitates tmumor metastasis and angiogenesis by hydrolyzing components of the extracwllular matrix; Homo sapiens [Kleifeld 2001]
- implicated in tumor cell metastasis and angiogenesis; Homo sapiens [Feng 2002]
- important role in extracellular matrix degradation during cell migration and tissue remodeling, involved in development, inflammation, wound healing, tumor invasion, metastasis and other physiological and pathological processes; Homo sapiens [Briknarova 1999]
- important role in tumor angiogenesis; Homo sapiens [Chen 2002]
- intervertebral disc degeneration is associated with the increased expression of several matrix metalloproteinases, in particular MMP-2, overview; Homo sapiens [Rutges 2008]
- may be responsible for the pathological degradation and/or normal turnover of vitronectin; Homo sapiens [Imai 1995]
- plays a key role in angiogenesis and tumor metastasis; Homo sapiens [Rosenblum 2003]
- rMMP-2 degrades collagen effectively and the hydrolysate reveals scavenging activities on both 2, 2'-diphenyl-1-picrylhydrazyl free radical and hydrogen peroxide; Apostichopus japonicus [Yan 2018]
- the enzyme degrades proteins of the extracellular matrix in the uterus and might be involved in the growth of leiomyoma and corresponding myometrium, overview; Homo sapiens [Bogusiewicz 2007]
- the proteinase has the capacity to degrade several extracellular matrix components such as type IV collagens as well as all nonfibrillar collagens, laminin, fibronectin, casein, elastin, and even fibrillar collagens; Homo sapiens [Goncalves 2012]
- Collagen + H2O -> ?; Homo sapiens [Falcinelli 2007]
- Collagen + H2O -> ? (degradation of beta- and gamma-chains, weak activity with alpha-chains); Apostichopus japonicus [Yan 2018]
- collagen type IV + H2O -> ?; Homo sapiens [Bogusiewicz 2007, Strek 2007]
- collagene type IV + H2O -> ?; Homo sapiens [Xu 2007]
- extracellular matrix components + H2O -> ?; Homo sapiens [Rosenblum 2003]
- Fibrinogen + H2O -> ?; Homo sapiens [Monaco 2007]
- Gelatin + H2O -> (not stated); Canis lupus familiaris [Nakaichi 2007]
- Gelatin + H2O -> ?; Homo sapiens, Rattus norvegicus, Gallus gallus, Rattus norvegicus Wistar, Mus musculus, Mus musculus BALB/c, Cyprinus carpio, Gallus gallus Hy-Line Brown, Apostichopus japonicus [Monaco 2007, Xu 2007, Falcinelli 2007, Zhao 2007, Sariahmetoglu 2007, Kim 2006, Bogusiewicz 2007, Strek 2007, Jin 2007, Mazzoni 2007, Rutges 2008, Gomes 2011, Kawagoe 2013, Bauters 2015, Koo 2012, Goncalves 2012, Wang 2014, Ren 2019, Nejima 2017, Lesniak-Walentyn 2016, Baez 2019, Kopaliani 2016, Jana 2016, Yan 2018]
- Type I collagen + H2O -> ? (degradation); Cyprinus carpio [Wang 2014]
- Type IV collagen + H2O -> ?; Homo sapiens [Goncalves 2012]
- Type IV collagen + H2O; comment, then products: degradation (not stated); Homo sapiens [Higashi 2013]

Substrates and products:
- MMP-2 CBD-binding peptides from a random peptide library screening using biotinylated recombinant CBD domain, and interactions of immobilized synthetic peptides with the recombinant CBD, MMP-2E404A, MMP-2DELTACBD and AlkCBD, overview; Homo sapiens [Xu 2007]
- MMP-2 shows gelatinolytic activity; Meriones unguiculatus [Santos 2011]
- Mca-Arg-Pro-Lys-Pro-Val-Glu-Nva-Trp-Arg-Lys(Dnp)-NH2 and DABCYL-Leu-Ala-Gln-Ala-Val-Arg-Ser-Ser-Ser-Arg-EDANS are no substrates; Homo sapiens [Cheng 2003]
- enzyme activity is determined using human teeth as substrate; Homo sapiens [Nicolai 2017]
- gel zymography for activity determination; Homo sapiens [Zhang 2011]
- investigation of ligand binding properties of the three fibronectin type II repeats of enzyme using collagen mimic peptide (L-Pro-L-Pro-Gly)6 and propeptide segment PIIKFPGDVA. Each module interacts essentially as an autonomous unit with these peptides, but enzyme shows cooperative participation toward a closer mimic of collagen, ((Gly-L-Pro-L-Pro-)12)3 in triple helical configuration; Homo sapiens [Gehrmann 2004]
- kinetic and binding effects in peptide substrate selectivity of matrix metalloproteinase-2, molecular dynamics and QM/MM calculations, computational analysis of binding and hydrolysis reaction by MMP-2 of two peptide substrates selected by the enzyme from a phage peptide library, molecular dynamics simulations of the Michaelis complex, overview; Homo sapiens [Diaz 2010]
- laminin,native or denatured type I collagen, native or denatured types II, IV, V, and X collagen or the NC1 domain of type VII collagen, elastin,SPARC, tenascin and MatrigelTM are not bound by the recombinant C domain; Homo sapiens [Wallon 1997]
- specificity: tolerates only small amino acids such as Gly and Ala in subsite P1, prefers hydrophobic, aliphatic residues in subsite P1'; Homo sapiens [Netzel-Arnett 1993]
- the enzyme shows strong interaction with TSP-1 and CBD123, surface plasmon resonance analysis, overview; Homo sapiens [Robinet 2008]
- (7-methoxycoumarin-4-yl)acetyl-L-Pro-Leu-Gly-Leu-Dap-Ala-Arg-NH2 + H2O -> ? (a quenched fluorogenic substrate); Homo sapiens [Moroy 2007]
- (7-methoxycoumarin-4-yl)acetyl-Pro-Leu-Gly-Leu-2,6-diaminopimelyl-Ala-Arg-NH2 + H2O -> ?; Homo sapiens [Monaco 2007]
- (7-methoxycoumarin-4-yl)acetyl-Pro-Leu-Gly-Leu-DPA-Ala-Arg-NH2 + H2O -> (7-methoxycoumarin-4-yl)acetyl-Pro-Leu-Gly + Leu-DPA-Ala-Arg-NH2; Homo sapiens [Koo 2012]
- (7-methoxycoumarin-4-yl)acetyl-Pro-Lys-Pro-Gln-Gln-Phe-Phe-Gly-Leu-Lys(2,4-dinitrophenyl)-Gly + H2O -> ? (a short 11-amino-acid collagen-like peptide substrate, NFF-1, cleavage of NFF-1 by MMP-2 does not require CBD-mediated substrate binding for degradation to occur); Homo sapiens [Xu 2007]
- 110000 MW cell-surface amyloid protein precursor + H2O -> ? (amyloid protein precursor of Alzheimer's disease, cleavage to a 1000 MW form of the protein); Homo sapiens [LePage 1995]
- 2,4-dinitrophenyl-L-Pro-L-Gln-Gly-L-Ile-L-Ala-Gly-L-Gln-D-Arg + H2O -> ?; Bos taurus [Das 2004]
- 2,4-Dinitrophenyl-Pro-Leu-Gly-Leu-Trp-Ala-D-Ala-NH2 + H2O -> ?; Homo sapiens [Ye 1995]
- 7-methylcoumaryl-L-Pro-L-Lys-L-Gln-L-Gln-L-Phe-L-Phe-Gly-L-Leu-L-Lys-(2,4-dinitrophenyl)-Gly + H2O -> ?; Homo sapiens [Xu 2004]
- Ac-Pro-Leu-Gly-[2-mercapto-4-methylpentanoyl]-Leu-Gly-OEt + H2O -> ?; Homo sapiens [Cheng 2003]
- Acetyl-Pro-Leu-Gly-thioester-Leu-Leu-Gly ethyl ester + H2O -> ?; Homo sapiens [Ye 1995]
- alpha1(V)436-447 fTHP + H2O -> ?; Homo sapiens [Lauer-Fields 2003]
- Azocoll + H2O -> ?; Homo sapiens [Okada 1990]
- Bovine fibrinogen + H2O -> ? (proteolytic processing of bovine fibrinogen bringing about the formation of a product unable to form fibrin clots, preferential binding of MMP-2 to the beta-chain of fibrinogen through its haemopexin-like domain, removal of the domain dramatically alters the proteolytic reaction mechanism, molecular docking and modelling, overview); Homo sapiens [Monaco 2007]
- Cartilage proteoglycan + H2O -> ?; Homo sapiens [Okada 1990]
- Collagen + H2O -> ?; Homo sapiens [Fridman 1993, Briknarova 1999]
- Collagen + H2O -> ? (binds type I collagen but does not cleave); Homo sapiens [Allan 1995]
- Collagen + H2O -> ? (denatured collagen); Gallus gallus [Aimes 1995]
- Collagen + H2O -> ? (fibrillar collagen); Gallus gallus [Aimes 1995]
- Collagen + H2O -> ? (no cleavage of interstitial collagens); Homo sapiens, Gallus gallus [Collier 1988, Aimes 1995]
- Collagen + H2O -> ? (several types); Homo sapiens [Gehrmann 2002]
- Collagen + H2O -> ? (soluble triple helical type I collagen, 3/4- and 1/4-length collagen fragments are formed); Gallus gallus [Aimes 1995]
- Collagen + H2O -> ? (type IV); Oryctolagus cuniculus [Murphy 1985]
- Collagen + H2O -> ? (type IV (to a lesser extent)); Homo sapiens [Okada 1990]
- Collagen + H2O -> ? (type V); Homo sapiens, Oryctolagus cuniculus [Okada 1990, Murphy 1985]
- collagen type IV + H2O -> ?; Bos taurus [Das 2004]
- collagen type IV + H2O -> ? (collagen zymography); Homo sapiens [Strek 2007]
- collagen type V + H2O -> ?; Bos taurus [Das 2004]
- collagene type IV + H2O -> ? (DQ-collagen type IV zymography); Homo sapiens [Xu 2007]
- Dnp-Pro-beta-cyclohexyl-Ala-Gly-Cys(Me)-His-Ala-Lys(N-Me-Abz)-NH2 + H2O -> ?; Homo sapiens [Cheng 2003]
- Elastin + H2O -> ?; Homo sapiens, Oryctolagus cuniculus [Okada 1990, Murphy 1985, Gehrmann 2002, Briknarova 1999]
- ephB1 + H2O -> ?; Homo sapiens [Chen 2002, Chen 2003]
- fibrillin-1 + H2O -> ? (from eye oxytalan fibers, degradation in vitro); Homo sapiens [Kawagoe 2013]
- fibrillin-2 + H2O -> ? (from eye oxytalan fibers, degradation in vitro); Homo sapiens [Kawagoe 2013]
- Fibronectin + H2O -> ?; Homo sapiens [Okada 1990, Feng 2002, Gehrmann 2002, Tordai 1999, Wallon 1997, Briknarova 1999]
- fTHP-3 + H2O -> ?; Homo sapiens [Lauer-Fields 2003]
- Galectin-3 + H2O -> ? (a galactoside-binding protein, major cleavage site: Ala62-Tyr63); Homo sapiens [Ochieng 1994]
- Gelatin + H2O -> (not stated); Homo sapiens, Canis lupus familiaris [Collier 2001, Nakaichi 2007]
- Gelatin + H2O -> ?; Homo sapiens, Oryctolagus cuniculus [Okada 1990, Murphy 1985, Allan 1995, Fridman 1993, Banyai 1994, Ye 1995, Bigg 1997, Xu 2004, Sato 2009, Momi 2009, Marquez-Aguirre 2009]
- Gelatin + H2O -> ? (fluorescein-conjugated gelatin); Homo sapiens [Koo 2012]
- Gelatin + H2O -> ? (fluorescent substrate for use in the assay); Homo sapiens [Goncalves 2012]
- Gelatin + H2O -> ? (gelatin zymography); Rattus norvegicus, Homo sapiens, Sus scrofa, Gallus gallus [Mountain 2007, Monaco 2007, Xu 2007, Falcinelli 2007, Zhao 2007, Emara 2006, Hwang 2006, Kim 2006, Strek 2007, Jin 2007, Mazzoni 2007, Gao 2007, Rutges 2008, Robinet 2008]
- Gelatin + H2O -> ? (gelatin zymography using porcine gelatin type A); Homo sapiens [Bogusiewicz 2007]
- Gelatin + H2O gelatin zymography; products: (not stated); Canis lupus familiaris [Nakaichi 2007]
- gelatin type I + H2O -> ?; Bos taurus [Das 2004]
- gelatin type IV + H2O -> ?; Bos taurus [Das 2004]
- gelatin type V + H2O -> ?; Bos taurus [Das 2004]
- Gly-Pro-Gln-Gly-Ile-Ala-Gly-Gln + H2O -> Gly-Pro-Gln-Gly + Ile-Ala-Gly-Gln; Homo sapiens [Netzel-Arnett 1993]
- Gly-Pro-Gln-Gly-Ile-Ala-Ser-Gln + H2O -> Gly-Pro-Gln-Gly + Ile-Ala-Ser-Gln; Homo sapiens [Netzel-Arnett 1993]
- Gly-Pro-Gln-Gly-Ile-Phe-Gly-Gln + H2O -> Gly-Pro-Gln-Gly + Ile-Phe-Gly-Gln; Homo sapiens [Netzel-Arnett 1993]
- Gly-Pro-Gln-Gly-Ile-Trp-Gly-Gln + H2O -> Gly-Pro-Gln-Gly + Ile-Trp-Gly-Gln; Homo sapiens [Netzel-Arnett 1993]
- Laminin + H2O -> ?; Homo sapiens [Okada 1990, Allan 1995, Banyai 1994, Gehrmann 2002, Briknarova 1999]
- LS276-THP + H2O -> ? (development and evaluation of an activatable NIR fluorescent probe LS276-THP for in vivo detection of cancer-related matrix metalloproteinase activity based on a triplehelical peptide substrate with high specificity for MMP-2 and MMP-9 relative to other members of the MMP family, overview. Triple-helical peptides are suitable for highly specific in vivo detection of tumor-related MMP-2 and MMP-9 activity); Homo sapiens [Akers 2012]
- Mca-KPLGL-(Dpa)-AR-NH2 + H2O -> ?; Homo sapiens [Nicolai 2017]
- Mca-Pro-Leu-Gly-Leu-Dap(Dnp)-Ala-Arg-NH2 + H2O -> ? (quenched fluorescent peptide); Homo sapiens [Lee 2002]
- Mca-Pro-Leu-Gly-Leu-Dap-Ala-Arg-NH2 + H2O -> ?; Homo sapiens [Cheng 2003]
- Mca-Pro-Leu-Gly-Leu-Dpa-Ala-Arg-NH2 + H2O -> ?; Homo sapiens [Ye 1995]
- MOAcPLGLA2pr(Dnp)-AR-NH2 + H2O -> ? (fluorogenic quenching substrate); Homo sapiens [Olson 1997]
- Neonatal human proteoglycan + H2O -> ? (cleavage of the His16-Ile17 bond and the Leu25-Leu26 bond); Homo sapiens [Nguyen 1993]
- peptide A13 + H2O -> ?; Homo sapiens [Chen 2002, Chen 2003]
- peptide A13P + H2O -> ?; Homo sapiens [Chen 2002]
- peptide A13R + H2O -> ?; Homo sapiens [Chen 2002, Chen 2003]
- peptide A21 + H2O -> ?; Homo sapiens [Chen 2002]
- peptide A21A + H2O -> ?; Homo sapiens [Chen 2002]
- peptide A3 + H2O -> ?; Homo sapiens [Chen 2002, Chen 2003]
- peptide A34 + H2O -> ?; Homo sapiens [Chen 2002, Chen 2003]
- peptide B37 + H2O -> ?; Homo sapiens [Chen 2002]
- peptide B49 + H2O -> ?; Homo sapiens [Chen 2002]
- peptide B74 + H2O -> ?; Homo sapiens [Chen 2002, Chen 2003]
- peptide B74P + H2O -> ?; Homo sapiens [Chen 2002]
- peptide B74R + H2O -> ?; Homo sapiens [Chen 2002]
- peptide C15 + H2O -> ? (non-selective peptide substrate); Homo sapiens [Chen 2003]
- peptide C9 + H2O -> ?; Homo sapiens [Chen 2002, Chen 2003]
- peptide C9R + H2O -> ?; Homo sapiens [Chen 2002]
- peptide m1A11 + H2O -> ? (non-selective peptide substrate); Homo sapiens [Chen 2003]
- peroxynitrite-treated fibrinogen + H2O -> ?; Homo sapiens [Monaco 2007]
- Progelatinase B + H2O -> ? (activation to an 82000 MW active form); Homo sapiens [Fridman 1995]
- Type I collagen + H2O -> ?; Gallus gallus, Homo sapiens, Cyprinus carpio [Aimes 1995, Lauer-Fields 2003, Wang 2014]
- Type IV collagen + H2O -> ?; Homo sapiens [Cheng 2003]
- Type IV collagen + H2O degradation; products: (not stated); Homo sapiens [Higashi 2013]
- type V collagen + H2O -> ?; Homo sapiens [Lauer-Fields 2003]
- Vitronectin + H2O -> ? (a 65000 MW and a 75000 MW form); Homo sapiens [Imai 1995]
- vitronectin of MW 65000 + H2O -> ?; Homo sapiens [Imai 1995]
- vitronectin of MW 65000 and 75000 + H2O -> ?; Homo sapiens [Imai 1995]
- vitronectin of MW 75000 + H2O -> ?; Homo sapiens [Imai 1995]

References:
[Netzel-Arnett 1993] Netzel-Arnett, S.; Sang, Q.X.; Moore, W.G.I.; Navre, M.; Birkedal-Hansen, H.; van Wart, H.E. Comparative sequence specificities of human 72- and 92-kDa gelatinases (type IV collagenases) and PUMP (matrilysin) (1993), Biochemistry, 32, 6427-6432.
[Okada 1990] Okada, Y.; Morodomi, T.; Enghild, J.J.; Suzuki, K.; Yasui, A.; Nakanishi, I.; Salvesen, G.; Nagase, H. Matrix metalloproteinase 2 from human rheumatoid synovial fibroblasts. Purification and activation of the precursor and enzymic properties (1990), Eur. J. Biochem., 194, 721-730.
[Murphy 1985] Murphy, G.; McAlpine, C.G.; Poll, C.T.; Reynolds, J.J. Purification and characterization of a bone metalloproteinase that degrades gelatin and types IV and V collagen (1985), Biochim. Biophys. Acta, 831, 49-58.
[Collier 1988] Collier, I.E.; Wilhelm, S.M.; Eisen, A.Z.; Marmer, B.L.; Grant, G.A.; Seltzer, J.L.; Kronberger, A.; He, C.; Bauer, E.A.; Goldberg, G.I. H-ras oncogene-transformed human bronchial epithelial cells (TBE-1) secrete a single metalloprotease capable of degrading basement membrane collagen (1988), J. Biol. Chem., 263, 6579-6587.
[Nguyen 1993] Nguyen, Q.; Murphy, G.; Hughes, C.E.; Mort, J.S.; Roughley, P.J. Matrix metalloproteinases cleave at two distinct sites on human cartilage link protein (1993), Biochem. J., 295, 595-598.
[Ochieng 1994] Ochieng, J.; Fridman, R.; Nangia-Makker, P.; Kleiner, D.E.; Liotta, L.A.; Stetler-Stevenson, W.G.; Raz, A. Galectin-3 is a novel substrate for human matrix metalloproteinases-2 and -9 (1994), Biochemistry, 33, 14109-14114.
[Allan 1995] Allan, J.A.; Docherty, A.J.P.; Barker, P.J.; Huskisson, N.S.; Reynolds, J.J.; Murphy, G. Binding of gelatinases A and B to type-I collagen and other matrix components (1995), Biochem. J., 309, 299-306.
[Imai 1995] Imai, K.; Shikata, H.; Okada, Y. Degradation of vitronectin by matrix metalloproteinases-1, -2, -3, -7 and -9 (1995), FEBS Lett., 369, 249-251.
[Aimes 1995] Aimes, R.T.; Quingley, J.P. Matrix metalloproteinase-2 is an interstitial collagenase. Inhibitor-free enzyme catalyzes the cleavage of collagen fibrils and soluble native type I collagen generating the specific 3/4- and 1/4-length fragments (1995), J. Biol. Chem., 270, 5872-5876.
[Fridman 1993] Fridman, R.; Bird, R.E.; Hoyhta, M.; Oelkuct, M.; Komarek, D.; Liang, C.M.; Berman, M.L.; Liotta, L.A.; Stetler-Stevenson, W.G.; Fuerst, T.R. Expression of human recombinant 72 kDa gelatinase and tissue inhibitor of metalloproteinase-2 (TIMP-2): characterization of complex and free enzyme (1993), Biochem. J., 289, 411-416.
[Banyai 1994] Banyai, L.; Tordai, H.; Patthy, L. The gelatin-binding site of human 72 kDa type IV collagenase (gelatinase A) (1994), Biochem. J., 298, 403-407.
[Ye 1995] Ye, Q.Z.; Johnson, L.L.; Yu, A.E.; Hupe, D. Reconstructed 19 kDa catalytic domain of gelatinase A is an active proteinase (1995), Biochemistry, 34, 4702-4708.
[LePage 1995] LePage, R.N.; Fosang, A.J.; Fuller, S.J.; Murphy, G.; Evin, G.; Beyreuther, K.; Masters, C.L.; Small, D.H. Gelatinase A possesses a beta-secretase-like activity in cleaving the amyloid protein precursor of Alzheimers disease (1995), FEBS Lett., 377, 267-270.
[Fridman 1995] Fridman, R.; Toth, M.; Pena, D.; Mobashery, S. Activation of progelatinase B (MMP-9) by gelatinase A (MMP-2) (1995), Cancer Res., 55, 2548-2555.
[Feng 2002] Feng, Y.; Likos, J.J.; Zhu, L.; Woodward, H.; Munie, G.; McDonald, J.J.; Stevens, A.M.; Howard, C.P.; De Crescenzo, G.A.; Welsch, D.; Shieh, H.S.; Stallings, W.C. Solution structure and backbone dynamics of the catalytic domain of matrix metalloproteinase-2 complexed with a hydroxamic acid inhibitor (2002), Biochim. Biophys. Acta, 1598, 10-23.
[Gehrmann 2002] Gehrmann, M.; Briknarova, K.; Banyai, L.; Patthy, L.; Llinas, M. The col-1 module of human matrix metalloproteinase-2 (MMP-2): structural/functional relatedness between gelatin-binding fibronectin type II modules and lysine-binding kringle domains (2002), Biol. Chem., 383, 137-148.
[Collier 2001] Collier, I.E.; Saffarian, S.; Marmer, B.L.; Elson, E.L.; Goldberg, G. Substrate recognition by gelatinase A: the C-terminal domain facilitates surface diffusion (2001), Biophys. J., 81, 2370-2377.
[Tordai 1999] Tordai, H.; Patthy, L. The gelatin-binding site of the second type-II domain of gelatinase A/MMP-2 (1999), Eur. J. Biochem., 259, 513-518.
[Lee 2002] Lee, S.J.; Jang, J.W.; Kim, Y.M.; Lee, H.I.; Jeon, J.Y.; Kwon, Y.G.; Lee, S.T. Endostatin binds to the catalytic domain of matrix metalloproteinase-2 (2002), FEBS Lett., 519, 147-152.
[Bigg 1997] Bigg, H.F.; Shi, Y.E.; Liu, Y.E.; Steffensen, B.; Overall, C.M. Specific, high affinity binding of tissue inhibitor of metalloproteinases-4 (TIMP-4) to the COOH-terminal hemopexin-like domain of human gelatinase A. TIMP-4 binds progelatinase A and the COOH-terminal domain in a similar manner to TIMP-2 (1997), J. Biol. Chem., 272, 15496-15500.
[Olson 1997] Olson, M.W.; Gervasi, D.C.; Mobashery, S.; Fridman, R. Kinetic analysis of the binding of human matrix metalloproteinase-2 and -9 to tissue inhibitor of metalloproteinase (TIMP)-1 and TIMP-2 (1997), J. Biol. Chem., 272, 29975-29983.
[Wallon 1997] Wallon, U.M.; Overall, C.M. The hemopexin-like domain (C domain) of human gelatinase A (matrix metalloproteinase-2) requires Ca2+ for fibronectin and heparin binding. Binding properties of recombinant gelatinase A C domain to extracellular matrix and basement membrane components (1997), J. Biol. Chem., 272, 7473-7481.
[Kleifeld 2001] Kleifeld, O.; Kotra, L.P.; Gervasi, D.C.; Brown, S.; Bernardo, M.M.; Fridman, R.; Mobashery, S.; Sagi, I. X-ray absorption studies of human matrix metalloproteinase-2 (MMP-2) bound to a highly selective mechanism-based inhibitor. comparison with the latent and active forms of the enzyme (2001), J. Biol. Chem., 276, 17125-17131.
[Chen 2002] Chen, E.I.; Kridel, S.J.; Howard, E.W.; Li, W.; Godzik, A.; Smith, J.W. A unique substrate recognition profile for matrix metalloproteinase-2 (2002), J. Biol. Chem., 277, 4485-4491.
[Chen 2003] Chen, E.I.; Li, W.; Godzik, A.; Howard, E.W.; Smith, J.W. A residue in the S2 subsite controls substrate selectivity of matrix metalloproteinase-2 and matrix metalloproteinase-9 (2003), J. Biol. Chem., 278, 17158-17163.
[Lauer-Fields 2003] Lauer-Fields, J.L.; Sritharan, T.; Stack, M.S.; Nagase, H.; Fields, G.B. Selective hydrolysis of triple-helical substrates by matrix metalloproteinase-2 and -9 (2003), J. Biol. Chem., 278, 18140-18145.
[Rosenblum 2003] Rosenblum, G.; Meroueh, S.O.; Kleifeld, O.; Brown, S.; Singson, S.P.; Fridman, R.; Mobashery, S.; Sagi, I. Structural basis for potent slow binding inhibition of human matrix metalloproteinase-2 (MMP-2) (2003), J. Biol. Chem., 278, 27009-27015.
[Cheng 2003] Cheng, D.; Shen, Q.; Nan, F.; Qian, Z.; Ye, Q.Z. Purification and characterization of catalytic domains of gelatinase A with or without fibronectin insert for high-throughput inhibitor screening (2003), Protein Expr. Purif., 27, 63-74.
[Briknarova 1999] Briknarova, K.; Grishaev, A.; Banyai, L.; Tordai, H.; Patthy, L.; Llinas, M. The second type II module from human matrix metalloproteinase 2: structure, function and dynamics (1999), Structure, 7, 1235-1245.
[Xu 2005] Xu, X.; Chen, Z.; Wang, Y.; Yamada, Y.; Steffensen, B. Functional basis for the overlap in ligand interactions and substrate specificities of matrix metalloproteinases-9 and -2 (2005), Biochem. J., 392, 127-134.
[Gehrmann 2004] Gehrmann, M.L.; Douglas, J.T.; Banyai, L.; Tordai, H.; Patthy, L.; Llinas, M. Modular autonomy, ligand specificity, and functional cooperativity of the three in-tandem fibronectin type II repeats from human matrix metalloproteinase 2 (2004), J. Biol. Chem., 279, 46921-46929.
[Xu 2004] Xu, X.; Wang, Y.; Lauer-Fields, J.L.; Fields, G.B.; Steffensen, B. Contributions of the MMP-2 collagen binding domain to gelatin cleavage. Substrate binding via the collagen binding domain is required for hydrolysis of gelatin but not short peptides (2004), Matrix Biol., 23, 171-181.
[Das 2004] Das, S.; Mandal, M.; Mandal, A.; Chakraborti, T.; Chakraborti, S. Identification, purification and characterization of matrix metalloproteinase-2 in bovine pulmonary artery smooth muscle plasma membrane (2004), Mol. Cell. Biochem., 258, 73-89.
[Mountain 2007] Mountain, D.J.; Singh, M.; Menon, B.; Singh, K. Interleukin-1beta increases expression and activity of matrix metalloproteinase-2 in cardiac microvascular endothelial cells: role of PKCalpha/beta1 and MAPKs (2007), Am. J. Physiol. Cell Physiol., 292, C867-C875.
[Monaco 2007] Monaco, S.; Gioia, M.; Rodriguez, J.; Fasciglione, G.F.; Di Pierro, D.; Lupidi, G.; Krippahl, L.; Marini, S.; Coletta, M. Modulation of the proteolytic activity of matrix metalloproteinase-2 (gelatinase A) on fibrinogen (2007), Biochem. J., 402, 503-513.
[Xu 2007] Xu, X.; Chen, Z.; Wang, Y.; Bonewald, L.; Steffensen, B. Inhibition of MMP-2 gelatinolysis by targeting exodomain-substrate interactions (2007), Biochem. J., 406, 147-155.
[Moroy 2007] Moroy, G.; Denhez, C.; El Mourabit, H.; Toribio, A.; Dassonville, A.; Decarme, M.; Renault, J.H.; Mirand, C.; Bellon, G.; Sapi, J.; Alix, A.J.; Hornebeck, W.; Bourguet, E. Simultaneous presence of unsaturation and long alkyl chain at P1 of Ilomastat confers selectivity for gelatinase A (MMP-2) over gelatinase B (MMP-9) inhibition as shown by molecular modelling studies (2007), Bioorg. Med. Chem., 15, 4753-4766.
[Falcinelli 2007] Falcinelli, E.; Giannini, S.; Boschetti, E.; Gresele, P. Platelets release active matrix metalloproteinase-2 in vivo in humans at a site of vascular injury: lack of inhibition by aspirin (2007), Br. J. Haematol., 138, 221-230.
[Zhao 2007] Zhao, J.X.; Yang, L.P.; Wang, Y.F.; Qin, L.P.; Liu, D.Q.; Bai, C.X.; Nan, X.; Shi, S.S.; Pei, X.J. Gelatinolytic activity of matrix metalloproteinase-2 and matrix metalloproteinase-9 in rat brain after implantation of 9L rat glioma cells (2007), Eur. J. Neurol., 14, 510-516.
[Emara 2006] Emara, M.; Cheung, P.Y. Inhibition of sulfur compounds and antioxidants on MMP-2 and -9 at the activity level found during neonatal hypoxia-reoxygenation (2006), Eur. J. Pharmacol., 544, 168-173.
[Hwang 2006] Hwang, E.S.; Lee, H.J. Allyl isothiocyanate and its N-acetylcysteine conjugate suppress metastasis via inhibition of invasion, migration, and matrix metalloproteinase-2/-9 activities in SK-Hep 1 human hepatoma cells (2006), Exp. Biol. Med. (Maywood), 231, 421-430.
[Sariahmetoglu 2007] Sariahmetoglu, M.; Crawford, B.D.; Leon, H.; Sawicka, J.; Li, L.; Ballermann, B.J.; Holmes, C.; Berthiaume, L.G.; Holt, A.; Sawicki, G.; Schulz, R. Regulation of matrix metalloproteinase-2 (MMP-2) activity by phosphorylation (2007), FASEB J., 21, 2486-2495.
[Kim 2006] Kim, M.M.; Kim, S.K. Chitooligosaccharides inhibit activation and expression of matrix metalloproteinase-2 in human dermal fibroblasts (2006), FEBS Lett., 580, 2661-2666.
[Bogusiewicz 2007] Bogusiewicz, M.; Stryjecka-Zimmer, M.; Postawski, K.; Jakimiuk, A.J.; Rechberger, T. Activity of matrix metalloproteinase-2 and -9 and contents of their tissue inhibitors in uterine leiomyoma and corresponding myometrium (2007), Gynecol. Endocrinol., 23, 541-546.
[Strek 2007] Strek, M.; Gorlach, S.; Podsedek, A.; Sosnowska, D.; Koziolkiewicz, M.; Hrabec, Z.; Hrabec, E. Procyanidin oligomers from Japanese quince (Chaenomeles japonica) fruit inhibit activity of MMP-2 and MMP-9 metalloproteinases (2007), J. Agric. Food Chem., 55, 6447-6452.
[Jin 2007] Jin, E.J.; Park, K.S.; Bang, O.S.; Kang, S.S. Akt signaling regulates actin organization via modulation of MMP-2 activity during chondrogenesis of chick wing limb bud mesenchymal cells (2007), J. Cell. Biochem., 102, 252-261.
[Mazzoni 2007] Mazzoni, A.; Mannello, F.; Tay, F.R.; Tonti, G.A.; Papa, S.; Mazzotti, G.; Di Lenarda, R.; Pashley, D.H.; Breschi, L. Zymographic analysis and characterization of MMP-2 and -9 forms in human sound dentin (2007), J. Dent. Res., 86, 436-440.
[Gao 2007] Gao, L.; Kang, L.; Chen, Q.; Chen, C.; Xu, B.; Jiang, S. Advanced glycation end products inhibit production and activity of matrix metalloproteinase-2 in human umbilical vein endothelial cells (2007), J. Int. Med. Res., 35, 709-715.
[Rutges 2008] Rutges, J.; Kummer, J.; Oner, F.; Verbout, A.; Castelein, R.; Roestenburg, H.; Dhert, W.; Creemers, L. Increased MMP-2 activity during intervertebral disc degeneration is correlated to MMP-14 levels (2008), J. Pathol., 214, 523-530.
[Robinet 2008] Robinet, A.; Emonard, H.; Banyai, L.; Laronze, J.Y.; Patthy, L.; Hornebeck, W.; Bellon, G. Collagen-binding domains of gelatinase A and thrombospondin-derived peptides impede endocytic clearance of active gelatinase A and promote HT1080 fibrosarcoma cell invasion (2008), Life Sci., 82, 376-382.
[Nakaichi 2007] Nakaichi, M.; Yunuki, T.; Okuda, M.; Une, S.; Taura, Y. Activity of matrix metalloproteinase-2 (MMP-2) in canine oronasal tumors (2007), Res. Vet. Sci., 82, 271-279.
[Sato 2009] Sato, Y.; Kishi, J.; Suzuki, K.; Nakamura, H.; Hayakawa, T. Sonic extracts from a bacterium related to periapical disease activate gelatinase A and inactivate tissue inhibitor of metalloproteinases TIMP-1 and TIMP-2 (2009), Int. Endod. J., 42, 1104-1111.
[Momi 2009] Momi, S.; Falcinelli, E.; Giannini, S.; Ruggeri, L.; Cecchetti, L.; Corazzi, T.; Libert, C.; Gresele, P. Loss of matrix metalloproteinase 2 in platelets reduces arterial thrombosis in vivo (2009), J. Exp. Med., 206, 2365-2379.
[Marquez-Aguirre 2009] Marquez-Aguirre, A.; Sandoval-Rodriguez, A.; Gonzalez-Cuevas, J.; Bueno-Topete, M.; Navarro-Partida, J.; Arellano-Olivera, I.; Lucano-Landeros, S.; Armendariz-Borunda, J. Adenoviral delivery of dominant-negative transforming growth factor beta type II receptor up-regulates transcriptional repressor SKI-like oncogene, decreases matrix metalloproteinase 2 in hepatic stellate cell and prevents liver fibrosis in rats (2009), J. Gene Med., 11, 207-219.
[Akers 2012] Akers, W.J.; Xu, B.; Lee, H.; Sudlow, G.; Fields, G.B.; Achilefu, S.; Edwards, W.B. Detection of MMP-2 and MMP-9 activity in vivo with a triple-helical peptide optical probe (2012), Bioconjug. Chem., 23, 656-663.
[Santos 2011] Santos, F.C.; Rochel-Maia, S.S.; Fochi, R.A.; Justulin, L.A.; Santos, S.A.; Vilamaior, P.S.; Felisbino, S.L.; Goes, R.M.; Taboga, S.R. MMP-2 and MMP-9 localization and activity in the female prostate during estrous cycle (2011), Gen. Comp. Endocrinol., 173, 419-427.
[Gomes 2011] Gomes, J.R.; Omar, N.F.; dos Santos Neves, J.; Narvaes, E.A.; Novaes, P.D. Immunolocalization and activity of the MMP-9 and MMP-2 in odontogenic region of the rat incisor tooth after post shortening procedure (2011), J. Mol. Histol., 42, 153-159.
[Zhang 2011] Zhang, R.; Pan, X.; Huang, Z.; Weber, G.F.; Zhang, G. Osteopontin enhances the expression and activity of MMP-2 via the SDF-1/CXCR4 axis in hepatocellular carcinoma cell lines (2011), PLoS ONE, 6, e23831.
[Diaz 2010] Diaz, N.; Suarez, D.; Suarez, E. Kinetic and binding effects in peptide substrate selectivity of matrix metalloproteinase-2: molecular dynamics and QM/MM calculations (2010), Proteins, 78, 1-11.
[Kawagoe 2013] Kawagoe, M.; Tsuruga, E.; Oka, K.; Sawa, Y.; Ishikawa, H. Matrix metalloproteinase-2 degrades fibrillin-1 and fibrillin-2 of oxytalan fibers in the human eye and periodontal ligaments in vitro (2013), Acta Histochem. Cytochem., 46, 153-159.
[Bauters 2015] Bauters, D.; Scroyen, I.; Van Hul, M.; Lijnen, H. Gelatinase A (MMP-2) promotes murine adipogenesis (2015), Biochim. Biophys. Acta, 1850, 1449-1456.
[Koo 2012] Koo, B.; Kim, Y.; Han, J.; Kim, D. Dimerization of matrix metalloproteinase-2 (MMP-2): functional implication in MMP-2 activation (2012), J. Biol. Chem., 287, 22643-22653.
[Higashi 2013] Higashi, S.; Hirose, T.; Takeuchi, T.; Miyazaki, K. Molecular design of a highly selective and strong protein inhibitor against matrix metalloproteinase-2 (MMP-2) (2013), J. Biol. Chem., 288, 9066-9076.
[Goncalves 2012] Goncalves, A.; Meschiari, C.; Stetler-Stevenson, W.; Nonato, M.; Alves, C.; Espreafico, E.; Gerlach, R. Expression of soluble and functional full-length human matrix metalloproteinase-2 in Escherichia coli (2012), J. Biotechnol., 157, 20-24.
[Wang 2014] Wang, C.; Zhan, C.; Cai, Q.; Du, C.; Liu, G.; Su, W.; Cao, M. Expression and characterization of common carp (Cyprinus carpio) matrix metalloproteinase-2 and its activity against type I collagen (2014), J. Biotechnol., 177, 45-52.
[Ren 2019] Ren, X.; Lamb, G.D.; Murphy, R.M. Distribution and activation of matrix metalloproteinase-2 in skeletal muscle fibers (2019), Am. J. Physiol. Cell Physiol., 317, C613-C625 .
[Nejima 2017] Nejima, D.; Zarkouna, Y.; Pujol, P.; Gammoudi, A.; Boussen, H.; Manai, M. Clinicopathologic and prognostic significance of gelatinase A in Tunisian colorectal cancer a case-control study (2017), Appl. Immunohistochem. Mol. Morphol., 25, 64-70 .
[Lesniak-Walentyn 2016] Lesniak-Walentyn, A.; Hrabia, A. Expression and localization of matrix metalloproteinases (MMP-2, -7, -9) and their tissue inhibitors (TIMP-2, -3) in the chicken oviduct during maturation (2016), Cell Tissue Res., 364, 185-197 .
[Baez 2019] Baez, I.B.; Sampieri, C.L.; Solano, F.C.; Martinez Cazares, M.T.; Montero, H.; Cuevas, R.Z. Activity of matrix metalloproteinase 2 and 9 isoforms in sputum samples from individuals infected with M. tuberculosis (2019), Microb. Pathog., 135, 103607 .
[Kopaliani 2016] Kopaliani, I.; Martin, M.; Zatschler, B.; Mueller, B.; Deussen, A. Whey peptide isoleucine-tryptophan inhibits expression and activity of matrix metalloproteinase-2 in rat aorta (2016), Peptides, 82, 52-59 .
[Jana 2016] Jana, S.; Chatterjee, K.; Ray, A.K.; DasMahapatra, P.; Swarnakar, S. Regulation of matrix metalloproteinase-2 activity by COX-2-PGE2-pAKT axis promotes angiogenesis in endometriosis (2016), PLoS ONE, 11, e0163540 .
[Yan 2018] Yan, L.; Jin, T.; Chen, Y.; Zhan, C.; Zhang, L.; Weng, L.; Liu, G.; Cao, M. Characterization of a recombinant matrix metalloproteinase-2 from sea cucumber (Stichopus japonicas) and its application to prepare bioactive collagen hydrolysate (2018), Process Biochem., 72, 63-70 .
[Nicolai 2017] Nicolai, E.; Sinibaldi, F.; Sannino, G.; Lagana, G.; Basoli, F.; Licoccia, S.; Cozza, P.; Santucci, R.; Piro, M.C. Omega-3 and omega-6 fatty acids act as inhibitors of the matrix metalloproteinase-2 and matrix metalloproteinase-9 activity (2017), Protein J., 36, 278-285 .